EDEM1
Organism: Homo sapiens
Identifier: Q92611
Protein name: ER degradation-enhancing alpha-mannosidase-like protein 1

Regulation collected from pathway and interaction resources:
FOXP3 (Forkhead box protein P3) regulates transcription of EDEM1 [HTRIdb; PMID 20554955]
hsa-miR-204-5p targets the mRNA of EDEM1 [miRTarBase; PMID 21282569]
hsa-miR-581 targets the mRNA of EDEM1 [miRTarBase; PMID 24913918]
Binding partners, no direction known: CANX [BioGRID, HPRD; PMID 12610305]

Intercellular roles and location: intracellular, transmembrane